Pathway figure: Wnt signaling in gastric cancer: current progress and future prospects
Paper: Wnt signaling in gastric cancer: current progress and future prospects. Ruyue Han, et al. Front Oncol. 2024;14:1410513. PMC11216096, F2
Candidate Homo sapiens genes, from OCR of the figure and alias matching: WNT3, WNT2B, WNT2, WNT1, WNT10B, WNT4, WNT5A, MIR140, MIR876, CDH1, LRP5, LRP6, CTNNB1, ROR1, ROR2, RNF43, APC, TCF4

Caption: The roles of Wnt pathway members and Wnt-targeted agents in gastric cancer. Wnt ligands and FZD receptors are altered in gastric cancer. The background colors of the following various Wnt-targeted agents are shown in light blue boxes. DKKs and PORCNi are Wnt ligand antagonists, pAb5a-5 targets and inhibits WNT5A, Ad5/35-DKK1 delivers DKK1, miR-132–3p and miR-140–5p inhibit WNT1, miR-491–5p inhibits Wnt3a, and miR-876–5p and mi-26a-5p inhibit WNT5A. OMP-18R5 targets and inhibits the FZD receptor, Fz7–21 inhibits FZD7. OMP-54F28 inhibits FZD8. CCT5 inhibits β-catenin adhesion to E-cadherin, salinomycin inhibits LRP5/6, and OMP131-R10 inhibits the Znrf3-/Rnf43-scavenging effect of RSPO. M435–1279 inhibits UBT2T-induces β-catenin accumulation in the nucleus. XAV939 promotes β-catenin degradation. iCRT3/5 and LF3 inhibit the interaction of β-catenin and TCF4. 2,4-DAQ inhibits LEF1, and E7386 inhibits the interaction between β-catenin and CBP.
